a 5-methylhexanoyl-[acp] (cpd48517) in ModelSEED biochemistry

formula C20H36N3O9PR2S, charge 0; SMILES *[NH2+][C@@H](COP(=O)([O-])OCC(C)(C)[C@@H](O)C(=O)NCCC(=O)NCCSC(=O)CCC(C)C)C(*)=O

MetaCyc 4-Methylpentanoyl-ACP

Consumed in:
- NAD + a 5-methylhexanoyl-[acp] <=> NADH + H+ + a (2E)-4-methylpent-2-enoyl-[acp] (rxn57562)
- NADP + a 5-methylhexanoyl-[acp] <=> NADPH + H+ + a (2E)-4-methylpent-2-enoyl-[acp] (rxn57842)
- Malonyl-acyl-carrierprotein- + a 5-methylhexanoyl-[acp] <=> CO2 + ACP + a 6-methyl-3-oxoheptanoyl-[acp] (rxn58119)